Organism: Homo sapiens
Source: TRRUST v2
Content: regulatory links found by sentence-based text mining and checked by hand

Activated targets (9):
- NOS2 (nitric oxide synthase 2): PMID 12788789
- GAST (gastrin): PMID 21852362
- GADD45A (growth arrest and DNA damage inducible alpha): PMID 17084916
- CCR4 (C-C motif chemokine receptor 4): PMID 22493372
- FOSL1 (FOS like 1, AP-1 transcription factor subunit): PMID 13679379
- SOX4 (SRY-box transcription factor 4): PMID 23482931
- PTGS2 (prostaglandin-endoperoxide synthase 2): PMID 9620167
- CCND1 (cyclin D1): PMID 20220142
- IL6 (interleukin 6): PMID 11337499

Repressed targets (2):
- ITGAV (integrin subunit alpha V): PMID 23319049
- ITGB3 (integrin subunit beta 3): PMID 23319049

Targets reported both ways (3):
- BCL6 (BCL6 transcription repressor): PMID 22493372, 18071306
- MDM2 (MDM2 proto-oncogene): PMID 22493372, 18071306
- MYB (MYB proto-oncogene, transcription factor): PMID 22493372, 18071306, 1527086

Targets, direction not stated (20):
- CCL5 (C-C motif chemokine ligand 5): PMID 10760799
- CD40LG (CD40 ligand): PMID 11160303
- CDKN1A (cyclin dependent kinase inhibitor 1A): PMID 10506225
- CLU (clusterin): PMID 10406964
- CSTA (cystatin A): PMID 9651321
- ERBB2 (erb-b2 receptor tyrosine kinase 2): PMID 10698518
- F3 (coagulation factor III, tissue factor): PMID 11057875
- FGFBP1 (fibroblast growth factor binding protein 1): PMID 10753873
- GCLC (glutamate-cysteine ligase catalytic subunit): PMID 16054171
- IL3 (interleukin 3): PMID 8704203
- IL5 (interleukin 5): PMID 10491186
- IVL (involucrin): PMID 10816578
- NQO1 (NAD(P)H quinone dehydrogenase 1): PMID 11035254
- NQO2 (N-ribosyldihydronicotinamide:quinone dehydrogenase 2): PMID 16545679
- NTS (neurotensin): PMID 7791794
- PLAT (plasminogen activator, tissue type): PMID 9851700
- PLAUR (plasminogen activator, urokinase receptor): PMID 10471035, 11234878
- SFTPD (surfactant protein D): PMID 10915785
- TGFB1 (transforming growth factor beta 1): PMID 10843986
- TIMP1 (TIMP metallopeptidase inhibitor 1): PMID 10051488, 11337499

Transcription factor: JUND (JunD proto-oncogene, AP-1 transcription factor subunit)
